Relations of Homo sapiens MIR3190 in Comparative Toxicogenomics Database, through Pathway Commons

MIR3190 is affected by 4,4'-sulfonyldiphenol [PMID 33476716].